A KEGG ortholog group

[Functional classification]
- KEGG Orthology (KO) > Brite Hierarchies > Protein families: signaling and cellular processes > Transporters
- Transporters > Solute carrier family (SLC) > SLC14: Urea transporter

Name of this ortholog: solute carrier family 14 (urea transporter)
KEGG ortholog K08716
Symbol: SLC14A

[Genes in model organisms]
- Homo sapiens (human): SLC14A1, SLC14A2
- Mus musculus (house mouse): Slc14a1, Slc14a2
- Rattus norvegicus (rat): Slc14a1, Slc14a2
- Danio rerio (zebrafish): slc14a2

[Cross-references]
- TC: 1.A.28.1

[References]
- Shayakul C et al. Molecular characterization of a novel urea transporter from kidney inner medullary collecting ducts. Am J Physiol Renal Physiol 280:F487-94 (2001) PMID:11181411
